ArbB2, Burpitide cyclases/BURP-domain peptide cyclases (MITE MITE0000225; uniprot UPI000F5D181E)

Cofactors: Cu
Copper-dependent cyclase

Reaction 1: cyclization. Macrocyclisation of Tyr-phenol-O to Leu-Cβ bond observed in arabipeptin A. A minimum leader sequence KDFESKPGS + follower sequence QG is required for enzymatic activity
  CC(C)C[C@H](NC(=O)[C@H](C)NC(=O)[C@H](CO)NC(=O)CNC(=O)[C@@H]1CCCN1C(=O)[C@H](CCCCN)NC(=O)[C@H](CO)NC(=O)[C@H](CCC(=O)O)NC(=O)[C@H](Cc1ccccc1)NC(=O)[C@H](CC(=O)O)NC(=O)[C@@H](N)CCCCN)C(=O)N[C@@H](C)C(=O)NCC(=O)N[C@@H](Cc1ccc(O)cc1)C(=O)N[C@@H](CCC(N)=O)C(=O)NCC(=O)O => CC(C)C1Oc2ccc(cc2)C[C@@H](C(=O)N[C@@H](CCC(N)=O)C(=O)NCC(=O)O)NC(=O)CNC(=O)[C@H](C)NC(=O)[C@H]1NC(=O)[C@H](C)NC(=O)[C@H](CO)NC(=O)CNC(=O)[C@@H]1CCCN1C(=O)[C@H](CCCCN)NC(=O)[C@H](CO)NC(=O)[C@H](CCC(=O)O)NC(=O)[C@H](Cc1ccccc1)NC(=O)[C@H](CC(=O)O)NC(=O)[C@@H](N)CCCCN (Minimal recognition sequence ArbA2_62–77 in the wildtype peptide, with the FLWGY core sequence) [intermediate]
  CC[C@H](C)[C@H](NC(=O)[C@H](CC(C)C)NC(=O)[C@H](Cc1ccccc1)NC(=O)[C@H](CO)NC(=O)CNC(=O)[C@@H]1CCCN1C(=O)[C@H](CCCCN)NC(=O)[C@H](CO)NC(=O)[C@H](CCC(=O)O)NC(=O)[C@H](Cc1ccccc1)NC(=O)[C@H](CC(=O)O)NC(=O)[C@@H](N)CCCCN)C(=O)N[C@@H](CC(C)C)C(=O)N[C@@H](Cc1ccc(O)cc1)C(=O)N[C@@H](CCC(N)=O)C(=O)NCC(=O)O => CC[C@H](C)[C@@H]1NC(=O)[C@@H](NC(=O)[C@H](Cc2ccccc2)NC(=O)[C@H](CO)NC(=O)CNC(=O)[C@@H]2CCCN2C(=O)[C@H](CCCCN)NC(=O)[C@H](CO)NC(=O)[C@H](CCC(=O)O)NC(=O)[C@H](Cc2ccccc2)NC(=O)[C@H](CC(=O)O)NC(=O)[C@@H](N)CCCCN)C(C(C)C)Oc2ccc(cc2)C[C@@H](C(=O)N[C@@H](CCC(N)=O)C(=O)NCC(=O)O)NC(=O)[C@H](CC(C)C)NC1=O (Minimal recognition sequence ArbA2_62–77 with a mutated core sequence FLILY) [intermediate]
  reaction SMARTS: [#6:1]-[#6:2](-[#6:4]/[#6@@:5](-[#6:81](-[#7:83]-[#6@:84](-[#6:86](-[#7:88]-[#6:89]-[#6:90](-[#7:92]\[#6@:93](-[#6:102](-[#7:104]\[#6@:105](-[#6:111](-[#7:113]-[#6:114]-[#6:115](-[#8:117])=[#8:116])=[#8:112])-[#6:106]-[#6:107]-[#6:108](=[#8:110])-[#7:109])=[#8:103])-[#6:94]-[#6:95]1:[#6:101]:[#6:100]:[#6:98](-[#8:99]):[#6:97]:[#6:96]:1)=[#8:91])=[#8:87])\[#6:85])=[#8:82])-[#7:6]-[#6:7](-[#6@@:9](-[#7:11]-[#6:12](/[#6@@:14](-[#7:17]-[#6:18](-[#6:20]-[#7:21]-[#6:22](/[#6@:24]1-[#7:28](-[#6:29](/[#6@@:31](-[#7:37]-[#6:38](\[#6@@:40](-[#7:43]-[#6:44](/[#6@@:46](-[#7:52]-[#6:53](/[#6@@:55](-[#7:63]-[#6:64](/[#6@@:66](-[#7:71]-[#6:72](-[#6@:74](-[#6:76]-[#6:77]-[#6:78]-[#6:79]-[#7:80])/[#7:75])=[#8:73])-[#6:67]-[#6:68](-[#8:70])=[#8:69])=[#8:65])-[#6:56]-[#6:57]2:[#6:62]:[#6:61]:[#6:60]:[#6:59]:[#6:58]:2)=[#8:54])-[#6:47]-[#6:48]-[#6:49](-[#8:51])=[#8:50])=[#8:45])-[#6:41]-[#8:42])=[#8:39])-[#6:32]-[#6:33]-[#6:34]-[#6:35]-[#7:36])=[#8:30])-[#6:27]-[#6:26]-[#6:25]-1)=[#8:23])=[#8:19])-[#6:15]-[#8:16])=[#8:13])\[#6:10])=[#8:8])-[#6:3]>>[#6:3]-[#6:2](-[#6:4]1-[#8:99]-[#6:98]2:[#6:97]:[#6:96]:[#6:95](:[#6:101]:[#6:100]:2)-[#6:94]-[#6@@:93](-[#6:102](-[#7:104]\[#6@:105](-[#6:111](-[#7:113]-[#6:114]-[#6:115](-[#8:117])=[#8:116])=[#8:112])-[#6:106]-[#6:107]-[#6:108](=[#8:110])-[#7:109])=[#8:103])\[#7:92]-[#6:90](=[#8:91])-[#6:89]-[#7:88]-[#6:86](=[#8:87])-[#6@:84](\[#6:85])-[#7:83]-[#6:81](=[#8:82])-[#6@:5]/1-[#7:6]-[#6:7](-[#6@@:9](-[#7:11]-[#6:12](/[#6@@:14](-[#7:17]-[#6:18](-[#6:20]-[#7:21]-[#6:22](/[#6@:24]1-[#7:28](-[#6:29](/[#6@@:31](-[#7:37]-[#6:38](\[#6@@:40](-[#7:43]-[#6:44](/[#6@@:46](-[#7:52]-[#6:53](/[#6@@:55](-[#7:63]-[#6:64](/[#6@@:66](-[#7:71]-[#6:72](-[#6@:74](-[#6:76]-[#6:77]-[#6:78]-[#6:79]-[#7:80])/[#7:75])=[#8:73])-[#6:67]-[#6:68](-[#8:70])=[#8:69])=[#8:65])-[#6:56]-[#6:57]2:[#6:62]:[#6:61]:[#6:60]:[#6:59]:[#6:58]:2)=[#8:54])-[#6:47]-[#6:48]-[#6:49](-[#8:51])=[#8:50])=[#8:45])-[#6:41]-[#8:42])=[#8:39])-[#6:32]-[#6:33]-[#6:34]-[#6:35]-[#7:36])=[#8:30])-[#6:27]-[#6:26]-[#6:25]-1)=[#8:23])=[#8:19])-[#6:15]-[#8:16])=[#8:13])\[#6:10])=[#8:8])-[#6:1]
  evidence: Chemical probe, Inference from genomic data and chemical structure, In vitro assay; doi:10.1021/jacs.4c15470

References: doi:10.1021/jacs.4c15470